CPD-19310 (cpd36227) in ModelSEED biochemistry

formula C88H147N3O34P4R, charge -3; SMILES *C[C@H](OC(=O)[C@@H](C)[NH3+])[C@H](O)[C@@H](COP(=O)([O-])OC[C@@H](O)COP(=O)([O-])O[C@H]1[C@H](O)[C@H](NC(C)=O)[C@H](OC2[C@@H](CO)O[C@H](OP(=O)([O-])OP(=O)([O-])OC/C=C(/C)CC/C=C(/C)CC/C=C(/C)CC/C=C(/C)CC/C=C(/C)CC/C=C(/C)CC/C=C(/C)CC/C=C(/C)CC/C=C(\C)CC/C=C(\C)CCC=C(C)C)[C@H](NC(C)=O)[C@H]2O)O[C@@H]1CO)O[C@@H]1O[C@H](CO)[C@@H](O)[C@H](O)[C@H]1O

Synonyms: 4-O-[4-O-(D-alanyl)-2-O-(beta-D-glucosyl)-ribityl]n-(ribityl)-(2R)-glycerophospho]-N-acetyl-beta-D-mannosaminyl-(1->4)-N-acetyl-alpha-D-glucosaminyl-diphospho-ditrans,octacis-undecaprenol; [(4-D-Ala)-(2-Glc)-Rib-ol]n-Rib-ol-P-Gro-P-ManNAc-GlcNAc-PP-undecaprenol; polyisoprenyl-wall teichoic acid (B. subtilis W23)

MetaCyc CPD-19310

Formed in:
- 1-Phosphatidyl-2-O-D-Ala-Glycerol + CPD-19309 <=> L-1-PHOSPHATIDYL-GLYCEROL + CPD-19310 (rxn45447)
Consumed in:
- H2O + GlcNAc-(1->4)-MurNAc-pentapeptide-diphosphoundecaprenol + CPD-19310 <=> 2 H+ + Bactoprenyl diphosphate + di-trans,poly-cis-Undecaprenyl phosphate + Rbo-P-Teichoic-Bacillus-peptidoglycan (rxn48016)